4-hydroxyprotoasukamycin (cpd34420) in ModelSEED biochemistry

formula C31H33N2O6, charge -1, mass 530.619; SMILES O=C(/C=C/C=C/C=C/C1CCCCC1)NC1=C[C@@](O)(/C=C/C=C/C=C/C(=O)NC2=C([O-])CCC2=O)C=CC1=O; InChIKey RUBKTXQILUKTNG-DWRCUFDSSA-M

Synonyms: (2E,4E,6E)-7-cyclohexyl-N-[(3R)-3-hydroxy-3-{(1E,3E,5E)-7-[(2-hydroxy-5-oxocyclopent-1-en-1-yl)amino]-7-oxohepta-1,3,5-trien-1-yl}-6-oxocyclohexa-1,4-dien-1-yl]hepta-2,4,6-trienamide

MetaCyc CPD-18766; ChEBI 90902

Formed in:
- NADH + O2 + H+ + protoasukamycin => H2O + NAD + 4-hydroxyprotoasukamycin (rxn46399, EC 1.14.13.215)
Consumed in:
- NADH + O2 + H+ + 4-hydroxyprotoasukamycin => H2O + NAD + Asukamycin (rxn40567)